Pathway figure: CGAS-STING signaling pathway
Paper: Unraveling the cGAS/STING signaling mechanism: impact on glycerolipid metabolism and diseases. Jie Su, et al. Front Med (Lausanne). 2024;11(NA). PMC11634591, F1
Candidate Homo sapiens genes, from OCR of the figure and alias matching: CGAS, IRF3, IRF7

Caption: The cGAS-STING signaling pathway. cGAS not only recognizes cytoplasmic self-DNA but also a large variety of DNA-containing pathogens, such as DNA viruses and bacteria. Upon binding to dsDNA, activated cGAS produces 2′3′-cGAMP, which binds to and activates downstream STING, causing its translocation from the ER membrane to the Golgi apparatus. The translocation of STING subsequently allows itself to recruit and activate TBK1 and IRF3 via a phosphorylation dependent-mechanism. The active IRF3 dimer translocations to the nucleus and activates transcription of IFN-1 genes. In addition, activated STING triggers NF-κB and MAPK pathway activation
